ModelSEED model template for mycobacteria. Each reaction is followed by the functional roles that bring it into a model.

L-Glutamate <=> D-Glutamate (rxn00193; conditional)
  requires: Glutamate racemase (EC 5.1.1.3)
H2O + O2 + D-Glutamate <=> NH3 + 2-Oxoglutarate + H2O2 (rxn00210; conditional)
L-Glutamine <=> D-Glutamine (rxn00417; conditional)
H2O + D-Glutamine <=> NH3 + D-Glutamate (rxn01153; conditional)
D-Glutamate <=> H2O + 5-Oxo-D-proline (rxn01157; conditional)
ATP + L-Alanine + UDP-MurNAc => ADP + Phosphate + H+ + UDP-N-acetylmuramoyl-L-alanine (rxn02286; conditional)
  requires: UDP-N-acetylmuramate--alanine ligase (EC 6.3.2.8)
ATP + D-Glutamate + UDP-N-acetylmuramoyl-L-alanine => ADP + Phosphate + H+ + UDP-N-acetylmuramoyl-L-alanyl-D-glutamate (rxn02008; conditional)
  requires: UDP-N-acetylmuramoylalanine--D-glutamate ligase (EC 6.3.2.9)

These steps belong to the pathway D-Glutamine and D-glutamate metabolism.